One subsystem of iCHOv1_DG44, a genome-scale metabolic model of Cricetulus griseus: 3 reactions and 2 genes.
The model file names no subsystems; reactions are grouped by the subsystem or pathway that their identifiers have in BiGG, VMH, KEGG or MetaCyc, so a group may be only a fragment of its pathway.

- Tetrahydrobiopterin-4a-carbinolamine ⇌ O2'-4a-cyclic-tetrahydrobiopterin + H2O in the nucleus. 4A-Hydroxytetrahydrobiopterin Dehydratase, spontaneous (no gene). MetaNetX MNXR103536.
- Tetrahydrobiopterin-4a-carbinolamine ⇌ O2'-4a-cyclic-tetrahydrobiopterin + H2O in the cytosol. 4A-Hydroxytetrahydrobiopterin Dehydratase, spontaneous (no gene). MetaNetX MNXR103536.
- O2'-4a-cyclic-tetrahydrobiopterin ⇌ 7,8-Dihydrobiopterin in the cytosol. RE2660, encoded by Pcbd1 or Pcbd2. MetaNetX MNXR143339.

Genes: Pcbd1, Pcbd2

Subsystem: TETRAHYDROBIOPTERIN METABOLISM